# DosR regulon

Organism: Saccharopolyspora erythraea NRRL 2338
Source: RegPrecise 3
Regulator type: Transcription factor
Regulation mode: activator
Size: 38 genes in 12 operons
Method: comparative genomics reconstruction; positions are relative to the first gene's start codon

Regulated operons:
Operon SACE_0142-cydB-cydCD
  Sites: GCGGGACCTTGGTCCCGG at -97 (score 4.5); ACGGGACTCTCGGCCCGG at -74 (score 3.7)
  SACE_0142: cytochrome bd ubiquinol oxidase subunit 1
  cydB (SACE_0143): cytochrome bd ubiquinol oxidase subunit II
  cydCD (SACE_0144): transport ATP-binding protein CydD
Operon Rv3131
  Site: CAGGGACCAACGGCCACC at -127 (score 4.1)
  Rv3131 (SACE_2452): nitroreductase
Operon SACE_2418-usp-usp-SACE_2415-MMAR_3503
  Site: AGGTGACCTGAGGCCCTG at -123 (score 3.7)
  SACE_2418: putative signal-transduction protein with CBS domains
  usp (SACE_2417): universal stress protein
  usp (SACE_2416): universal stress protein
  SACE_2415: integral membrane protein
  MMAR_3503 (SACE_2414): metal cation transporter p-type ATPase
Operon SACE_2447-usp-otsB1-usp-usp-usp
  Site: CAGAGCCCATAGGCCCGC at -29 (score 4.2)
  SACE_2447: beta-phosphoglucomutase hydrolase
  usp (SACE_2446): universal stress protein
  otsB1 (SACE_2445): trehalose-6-phosphate phosphatase
  usp (SACE_2444): universal stress protein
  usp (SACE_2443): universal stress protein
  usp (SACE_2442): universal stress protein
Operon SACE_3382-usp-usp
  Site: CCGGGTCATAGGACTCTT at -113 (score 3.8)
  SACE_3382: hypothetical protein
  usp (SACE_3381): universal stress protein
  usp (SACE_3380): universal stress protein
Operon SACE_3237-SACE_3236
  Site: CCGGGTCGTTCGACTCTG at -126 (score 3.9)
  SACE_3237: integral membrane protein
  SACE_3236: integral membrane protein
Operon Rv2004c
  Sites: TCGGGCACGTGGGCCCCG at -474 (score 3.8); GGTGGCCGTTGGTCCCTG at -90 (score 4.1)
  Rv2004c (SACE_2453): hypothetical protein
Operon SACE_2434-SACE_2435-usp-Rv2625c
  Site: CCGTGACGAAATGCCCTG at -149 (score 3.8)
  SACE_2434: hypothetical protein
  SACE_2435: UspA domain protein
  usp (SACE_2436): universal stress protein
  Rv2625c (SACE_2437): conserved transmembrane alanine and leucine rich protein
Operon SACE_2448-Rv3131-Mmcs_1103
  Sites: AAGGGACGGTGGTCTTCG at -290 (score 4); GCGGGCCTATGGGCTCTG at -115 (score 4.2)
  SACE_2448: hypothetical protein
  Rv3131 (SACE_2449): nitroreductase
  Mmcs_1103 (SACE_2450): MgtE integral membrane region
Operon acs_1-phdA-phdB-Rv1734c-MMAR_3492
  Site: GAGGGACCTTGGCCCCTG at -72 (score 4.4)
  acs_1 (SACE_2408): acetyl-coenzyme A synthetase Acs_1
  phdA (SACE_2407): pyruvate dehydrogenase E1 component (alpha subunit)
  phdB (SACE_2406): pyruvate dehydrogenase E1 component (beta subunit)
  Rv1734c (SACE_2405): pyruvate dehydrogenase (E2 component)
  MMAR_3492 (SACE_2404): hypothetical protein
Operon ctpF-usp-usp
  Site: GCATGACGTCGGTCCCTG at -164 (score 3.7)
  ctpF (SACE_2467): cation-transporting ATPase
  usp (SACE_2466): universal stress protein
  usp (SACE_2465): universal stress protein
Operon SACE_2426-SACE_2427
  Site: AAAGGCCGTTCGCCCCTG at -174 (score 4)
  SACE_2426: hypothetical protein
  SACE_2427: nitroreductase

Biological process: Dormancy
Effector: Oxygen; Carbon monoxide; Nitric oxide
Regulator family: LuxR
Regulator locus tag: SACE_0148
Regulog: DosR - Actinomycetales
